Reaction: H2O + 3,5-Dihydroxyphenylacetyl-CoA <-> Coenzyme A + 3,5-Dihydroxyphenylacetate (SABIO-RK)

Homo sapiens: Thiolester hydrolases (EC 3.1.2), ACOT13 (Q9NPJ3). Source: Crystal structure of human thioesterase superfamily member 2 (PMID 16934754).
  - 3,5-Dihydroxyphenylacetyl-CoA + H2O => 3,5-Dihydroxyphenylacetate + Coenzyme A; tissue brain; rate law Michaelis-Menten; recombinant; pH 7.5, 25 °C; kcat/Km(3,5-Dihydroxyphenylacetyl-CoA) 7900 M^-1 s^-1, kcat 0.19 ± 0.01 s^-1, Km(3,5-Dihydroxyphenylacetyl-CoA) 2.5e-05 ± 3e-06 M, concentration(3,5-Dihydroxyphenylacetyl-CoA) 8e-08 M
Homo sapiens: acyl-CoA hydrolase (EC 3.1.2.20), ACOT13 (Q9NPJ3). Source: The mechanisms of human hotdog-fold thioesterase 2 (hTHEM2) substrate recognition and catalysis illuminated by a structure and function based analysis (PMID 19170545).
  - H2O + 3,5-Dihydroxyphenylacetyl-CoA => 3,5-Dihydroxyphenylacetate + Coenzyme A; rate law Michaelis-Menten; recombinant; pH 7.5, 25 °C; kcat/Km(3,5-Dihydroxyphenylacetyl-CoA) 7.9e+09 M^-1 s^-1, kcat 0.19 ± 0.01 s^-1, Km(3,5-Dihydroxyphenylacetyl-CoA) 2.5e-05 ± 3e-06 M